Caption: (A) (a) During infection, B. abortus triggers the activation of IRE1, presumably by secreting effector molecules into the cytoplasm of host cells through a secretion system. (b) IRE1 molecules form high-order complexes at ERES with the aid of Yip1A, which are activated by autophosphorylation. (c) The activated IRE1 in turn triggers the biogenesis of ER-derived vacuoles. Atg9 and WIPI1 may be recruited to the IM at ERES, and support the formation of ER-derived vacuoles. The upregulation of the COPII components Sar1, Sec23 and Sec24 could facilitate the formation of such vacuoles. (d) The ER-derived vacuoles then fuse with endolysosomal vesicles. Given that B. abortus that have reached the ER are located in late endosomal/lysosomal compartments, they should be able to fuse with these vacuoles. (e) Once they have acquired the ER-derived membrane, BCVs retain functional features of the ER, and multiplication of B. abortus in individual vacuoles might be supported through continual accretion of ER membranes derived from the IRE1-specific UPR. (B) Knockdown of Yip1A prevents the activation of IRE1. Consequently, ER-derived membranes are not generated for bacterial replication and B. abortus remains in endosomal/lysosomal compartments. (C) Knockdown of IRE1 leads to loss of the activation of IRE1. Consequently, ER-derived membranes are not generated for bacterial replication and B. abortus remains in endosomal/lysosomal compartments.
Paper: Yip1A, a Novel Host Factor for the Activation of the IRE1 Pathway of the Unfolded Protein Response during Brucella Infection. Yuki Taguchi, et al. PLoS Pathog. 2015 Mar;11(3):e1004747. PMC4350842, F9
Pathway figure: Yip1A, a Novel Host Factor for the Activation of the IRE1 Pathway of the Unfolded Protein Response during Brucella Infection
